Biomass Pathway in Xylella fastidiosa
Subsystem of Oliveira2022 - GSM Model of the Xylella fastidiosa’s_iMS508 (BioModels MODEL2205020002), a genome-scale metabolic model of Xylella fastidiosa. It holds 13 reactions and 20 genes.

reaction | equation | compartment | EC | gene rule | PMID
e_DNA__cytop: 0.7805755253526895dCTP+0.7810338247452169dTTP+0.8224640898296949dGTP+0.8490454545962848dATP=>3.233118894523886PPI+1e-DNA | 0.822464 dGTP + 0.781034 dTTP + 0.780576 dCTP + 0.849045 dATP → 3.23312 Diphosphate + e-DNA | cytoplasmic | - | - | -
e_Biomass__cytop: 0.16e-RNA+0.13e-Lipid+0.49e-Protein+0.04e-DNA+0.070636364e-Cofactor+0.0505e-LPS+0.058863636e-Peptidoglycan+53.5ATP+53.5H2O=>1e-Biomass+53.5ADP+53.5H++53.5Orthophosphate | 0.16 e-RNA + 0.13 e-Lipid + 53.5 ATP + 53.5 H2O + 0.0505 e-LPS + 0.04 e-DNA + 0.0706364 e-Cofactor + 0.0588636 e-Peptidoglycan + 0.49 e-Protein → 53.5 ADP + e-Biomass + 53.5 Orthophosphate | cytoplasmic | - | - | -
Coupled_Biomass__cytop: 0.203e-Biomass+0.797FastidianGum=>1CoupledBiomass | 0.203 e-Biomass [cytoplasmic] + 0.797 Fastidian Gum [extracellular] → Coupled Biomass [cytoplasmic] | several | - | - | -
e_Protein__cytop: 0.10007985884602436L-Cysteinyl-tRNA(Cys)+0.29786971765322895L-Asparaginyl-tRNA(Asn)+0.6821315637448675L-Valyl-tRNA(Val)+0.5316814315100646L-Seryl-tRNA(Ser)+0.9329775360103404L-Alanyl-tRNA+0.32251625005560813L-Lysyl-tRNA+0.3810733086829389Glutaminyl-tRNA+0.5070348991076855L-Threonyl-tRNA(Thr)+0.13241047914774665L-Tryptophanyl-tRNA(Trp)+0.610992708856182L-Arginyl-tRNA(Arg)+0.48936867832975633L-Isoleucyl-tRNA(Ile)+0.4830634174179589L-Aspartyl-tRNA(Asp)+0.24155325288065985L-Histidyl-tRNA(His)+0.47546550620533734L-Glutamyl-tRNA(Glu)+0.31796324844048324L-Phenylalanyl-tRNA(Phe)+0.2125835233610802L-Methionyl-tRNA+0.44494459632476885L-Prolyl-tRNA(Pro)+0.6904188884512618Glycyl-tRNA(Gly)+0.23914030565245492L-Tyrosyl-tRNA(Tyr)+0.9911180739851834L-Leucyl-tRNA=>0.10007985884602436tRNA(Cys)+0.32251625005560813tRNA(Lys)+0.13241047914774665tRNA(Trp)+0.47546550620533734tRNA(Glu)+0.44494459632476885tRNA(Pro)+0.31796324844048324tRNA(Phe)+1e-Protein+0.48936867832975633tRNA(Ile)+0.6821315637448675tRNA(Val)+0.9911180739851834tRNA(Leu)+0.9329775360103404tRNA(ala)+0.24155325288065985tRNA(His)+0.6904188884512618tRNA(Gly)+0.23914030565245492tRNA(Tyr)+9.08438724466363H2O+0.5316814315100646tRNA(Ser)+0.5070348991076855tRNA(Thr)+0.3810733086829389tRNA(Gln)+0.4830634174179589tRNA(Asp)+0.29786971765322895tRNA(Asn)+0.2125835233610802tRNA(Met)+0.610992708856182tRNA(Arg) | 0.322516 L-Lysyl-tRNA + 0.241553 L-Histidyl-tRNA(His) + 0.483063 L-Aspartyl-tRNA(Asp) + 0.489369 L-Isoleucyl-tRNA(Ile) + 0.475466 L-Glutamyl-tRNA(Glu) + 0.610993 L-Arginyl-tRNA(Arg) + 0.10008 L-Cysteinyl-tRNA(Cys) + 0.991118 L-Leucyl-tRNA + 0.23914 L-Tyrosyl-tRNA(Tyr) + 0.13241 L-Tryptophanyl-tRNA(Trp) + 0.317963 L-Phenylalanyl-tRNA(Phe) + 0.212584 L-Methionyl-tRNA + 0.932978 L-Alanyl-tRNA + 0.381073 Glutaminyl-tRNA + 0.690419 Glycyl-tRNA(Gly) + 0.29787 L-Asparaginyl-tRNA(Asn) + 0.682132 L-Valyl-tRNA(Val) + 0.444945 L-Prolyl-tRNA(Pro) + 0.531681 L-Seryl-tRNA(Ser) + 0.507035 L-Threonyl-tRNA(Thr) → 0.531681 tRNA(Ser) + 9.08439 H2O + 0.483063 tRNA(Asp) + 0.212584 tRNA(Met) + 0.322516 tRNA(Lys) + 0.10008 tRNA(Cys) + 0.29787 tRNA(Asn) + 0.682132 tRNA(Val) + 0.13241 tRNA(Trp) + 0.507035 tRNA(Thr) + 0.241553 tRNA(His) + 0.690419 tRNA(Gly) + 0.932978 tRNA(Ala) + 0.23914 tRNA(Tyr) + 0.444945 tRNA(Pro) + 0.610993 tRNA(Arg) + 0.475466 tRNA(Glu) + 0.317963 tRNA(Phe) + 0.489369 tRNA(Ile) + 0.991118 tRNA(Leu) + 0.381073 tRNA(Gln) + e-Protein | cytoplasmic | - | - | -
ATP_Maintenence__cytop: ATP+H2O=>ADP+Orthophosphate | ATP + H2O → ADP + Orthophosphate | cytoplasmic | - | - | -
e_Cofactor__cytop: 0.086858247CoA+0.21692668Glutathione+0.14966838Tetrahydrofolate+0.100336176NAD++0.089556034NADP++0.177133531Riboflavin+0.084866262FAD+0.272877355Biotin+0.269752637Pyridoxalphosphate+0.091687182Ubiquinone-8+0.756273764Putrescine+0.458991728Spermidine+0.167320303S-Adenosyl-L-Methionine+0.108139562Heme+0.146088687FMN=>1e-Cofactor | 0.458992 Spermidine + 0.089556 NADP+ + 0.10814 Heme + 0.149668 Tetrahydrofolate + 0.0848663 FAD + 0.272877 Biotin + 0.0916872 Ubiquinone-8 + 0.146089 FMN + 0.100336 NAD+ + 0.216927 Glutathione + 0.756274 Putrescine + 0.0868583 CoA + 0.16732 S-Adenosyl-L-methionine + 0.269753 Pyridoxal phosphate + 0.177134 Riboflavin → e-Cofactor | cytoplasmic | - | - | -
e_Lipid__cytop: 0.131128568Cardiolipin+0.131128568Phosphatidylethanolamine+0.331919188Phosphatidylglycerol+0.528612041Phosphatidylserine=>1e-Lipid | 0.528612 Phosphatidylserine + 0.131129 Cardiolipin + 0.131129 Phosphatidylethanolamine + 0.331919 Phosphatidylglycerol → e-Lipid | cytoplasmic | - | - | -
e_RNA__cytop: 0.6284340171753471UTP+0.993905780128739GTP+0.623154971410601ATP+0.8498132732085601CTP=>3.0953080419232473PPI+1e-RNA | 0.849813 CTP + 0.628434 UTP + 0.993906 GTP + 0.623155 ATP → 3.09531 Diphosphate + e-RNA | cytoplasmic | - | - | -
LesA_Biosynthesis__cytop: 16Glutaminyl-tRNA+35Glycyl-tRNA(Gly)+38L-Alanyl-tRNA+22L-Arginyl-tRNA(Arg)+21L-Asparaginyl-tRNA(Asn)+19L-Aspartyl-tRNA(Asp)+6L-Cysteinyl-tRNA(Cys)+17L-Glutamyl-tRNA(Glu)+6L-Histidyl-tRNA(His)+20L-Isoleucyl-tRNA(Ile)+43L-Leucyl-tRNA+20L-Lysyl-tRNA+7L-Methionyl-tRNA+17L-Phenylalanyl-tRNA(Phe)+27L-Prolyl-tRNA(Pro)+29L-Seryl-tRNA(Ser)+24L-Threonyl-tRNA(Thr)+5L-Tryptophanyl-tRNA(Trp)+17L-Tyrosyl-tRNA(Tyr)+33L-Valyl-tRNA(Val)+1401.04ATP+1401.04H2O=>1LesA+38tRNA(Ala)+22tRNA(Arg)+21tRNA(Asn)+19tRNA(Asp)+6tRNA(Cys)+16tRNA(Gln)+17tRNA(Glu)+35tRNA(Gly)+6tRNA(His)+20tRNA(Ile)+43tRNA(Leu)+20tRNA(Lys)+7tRNA(Met)+17tRNA(Phe)+27tRNA(Pro)+29tRNA(Ser)+24tRNA(Thr)+5tRNA(Trp)+17tRNA(Tyr)+33tRNA(Tyr)+1401.04Orthophosphate+1401.04ADP | 20 L-Lysyl-tRNA + 19 L-Aspartyl-tRNA(Asp) + 6 L-Histidyl-tRNA(His) + 17 L-Glutamyl-tRNA(Glu) + 20 L-Isoleucyl-tRNA(Ile) + 22 L-Arginyl-tRNA(Arg) + 6 L-Cysteinyl-tRNA(Cys) + 43 L-Leucyl-tRNA + 1401.04 ATP + 5 L-Tryptophanyl-tRNA(Trp) + 17 L-Tyrosyl-tRNA(Tyr) + 17 L-Phenylalanyl-tRNA(Phe) + 1401.04 H2O + 7 L-Methionyl-tRNA + 16 Glutaminyl-tRNA + 38 L-Alanyl-tRNA + 21 L-Asparaginyl-tRNA(Asn) + 35 Glycyl-tRNA(Gly) + 33 L-Valyl-tRNA(Val) + 27 L-Prolyl-tRNA(Pro) + 24 L-Threonyl-tRNA(Thr) + 29 L-Seryl-tRNA(Ser) → 1401.04 ADP + 29 tRNA(Ser) + 1401.04 Orthophosphate + 19 tRNA(Asp) + 20 tRNA(Lys) + 7 tRNA(Met) + 6 tRNA(Cys) + 21 tRNA(Asn) + 33 tRNA(Val) + 5 tRNA(Trp) + 24 tRNA(Thr) + 35 tRNA(Gly) + 6 tRNA(His) + 27 tRNA(Pro) + 17 tRNA(Tyr) + 38 tRNA(Ala) + 22 tRNA(Arg) + 17 tRNA(Phe) + 17 tRNA(Glu) + LesA + 20 tRNA(Ile) + 43 tRNA(Leu) + 16 tRNA(Gln) | cytoplasmic | - | B9J09_RS01580 | -
Fatty_Acid_Entity__cytop: 0.012419942Octanoyl-[acp]+0.038913414Decanoyl-[acp]+0.010232277Dodecanoyl-[acp]+0.453691657Hexadecanoyl-[acp]+0.403566906Hexadecenoyl-[acp]+0.025661216Oleoyl-[acp]+0.055514588Linoleoyl-[acp]+H2O=>1FattyAcid+Acyl-carrierprotein | 0.0256611 Oleoyl-[acyl-carrier protein] + 0.0124199 Octanoyl-[acp] + 0.0389133 Decanoyl-[acp] + 0.403567 Hexadecenoyl-[acyl-carrier protein] + 0.453692 Hexadecanoyl-[acp] + 0.0102322 Dodecanoyl-[acyl-carrier protein] + H2O + 0.0555145 Linoleoyl-[acyl-carrier protein] → Fatty acid + Acyl-carrier protein | cytoplasmic | - | - | -
Acyl_CoA_FA__cytop: ATP+FattyAcid+CoA=>AMP+Diphosphate+Acyl-CoA | CoA + Fatty acid + ATP → Acyl-CoA + Diphosphate + AMP | cytoplasmic | - | - | -
e_LPS__cytop: 0.010355992KDO2-LipidA+5.710466864dTDP-L-rhamnose+0.833658UDP-D-Xylose+0.010355992GDP-mannose+0.038835UDP-glucose+0.137217UDP-glucuronate=>1e-LPS+1.00971UDP+0.010355992GDP+5.710466864dTDP | 0.137217 UDP-glucuronate + 0.010356 GDP-mannose + 5.71047 dTDP-L-rhamnose + 0.010356 KDO2-lipid A + 0.833658 UDP-D-xylose + 0.038835 UDP-glucose → 1.00971 UDP + 0.010356 GDP + e-LPS + 5.71047 dTDP | cytoplasmic | - | - | -
e_Peptidoglycan__cytop: 1.053776646UDP-N-acetyl-alpha-D-glucosamine+1.053776646UDP-N-acetylmuramate+1.053776646L-Lysine+1.053776646L-Alanine+1.053776646L-Glutamate+2.107553292D-Alanine=>1e-Peptidoglycan+2.107553292UDP+5.26888323H2O | 1.05378 L-Lysine + 2.10755 D-Alanine + 1.05378 L-Alanine + 1.05378 UDP-N-acetyl-alpha-D-glucosamine + 1.05378 UDP-N-acetylmuramate + 1.05378 L-Glutamate → 2.10756 UDP + 5.26888 H2O + e-Peptidoglycan | cytoplasmic | - | murA and B9J09_RS10980 and B9J09_RS10480 and B9J09_RS09105 and B9J09_RS10505 and B9J09_RS10475 and B9J09_RS10500 and B9J09_RS10495 and B9J09_RS10485 and B9J09_RS10510 and B9J09_RS10095 and B9J09_RS01610 and B9J09_RS10110 and B9J09_RS08160 and B9J09_RS06765 and B9J09_RS03770 and B9J09_RS10490 and B9J09_RS06250 and B9J09_RS08155 | -

Genes: B9J09_RS01580, murA, B9J09_RS10980, B9J09_RS10480, B9J09_RS09105, B9J09_RS10505, B9J09_RS10475, B9J09_RS10500, B9J09_RS10495, B9J09_RS10485, B9J09_RS10510, B9J09_RS10095, B9J09_RS01610, B9J09_RS10110, B9J09_RS08160, B9J09_RS06765, B9J09_RS03770, B9J09_RS10490, B9J09_RS06250, B9J09_RS08155